Candidate Homo sapiens genes, from OCR of the figure and alias matching: PI3, AKT1, PRKAA2, MTOR, AKT3, AKT2, PRKAA1, RPTOR, PPA1

Caption: At the basal level, AKT phosphorylates and stabilizes BCA2 which is responsible for ubiquitinating protein substrates, including some signaling proteins controlling phosphorylation (A) and dephosphorylation (B) of pAMPK-α (at Thr-172), and target them for degradation via ubiquitin-proteasome pathway, resulting in inhibition of AMPK signaling in breast cancer cells. The activation of AMPK by metformin, however, increases BCA2 protein levels, inciting cancer cell survival and restarting the regulatory loop via PI3K/AKT. Therefore, the balance of AMPK and PI3K/AKT/BCA2 may control breast cancer cell sensitivity to metformin therapy and the tumor cell life-death switch.
Paper: Lessons from Nature: Sources and Strategies for Developing AMPK Activators for Cancer Chemotherapeutics. Richard T. Arkwright, et al. Anticancer Agents Med Chem. ;15(5):657-671. PMC5580392, Fig. (2)
Pathway figure: Lessons from Nature: Sources and Strategies for Developing AMPK Activators for Cancer Chemotherapeutics
